Erythropoietin activates Phospholipase C gamma (PLCG)

Organism: Homo sapiens
Source: Reactome R-HSA-9027277; GO: erythropoietin-mediated signaling pathway (GO:0038162)

Parent pathway: Signaling by Erythropoietin

PLCG1 (Phospholipase C gamma1) or PLCG2 bound to the activated EPOR is phosphorylated on tyrosine residues by the kinase LYN (Ren et al. 1994, and inferred from mouse homologs). PLCG1 and PLCG2 produce inositol 1,4,5-trisphosphate which then activates calcium signaling, and diacylglycerol (DAG) which then activates protein kinase C (PKC).
Evidence (PubMed): 8034732

Steps in order:

(1) EPO:phospho-EPOR:phospho-JAK2:LYN:IRS2 binds PLCgamma
PLCG2 (PLCgamma2) binds phosphotyrosine-432 and phosphotyrosine-480 of EPOR (Montoye et al. 2005, and inferred from moue homologs). PLCG1 can also bind the phosphorylated EPOR (inferred from mouse homologs). After binding, PLCG2 is phosphorylated (Ren et al. 1994)
EPO:p-8Y-EPOR:p-12Y-JAK2:LYN:IRS2 [plasma membrane] + PLC gamma1,2 [cytosol] -> EPO:p-8Y-EPOR:p-12Y-JAK2:LYN:IRS2:PLCG1,2 [plasma membrane]
Where:
  EPO:p-8Y-EPOR:p-12Y-JAK2:LYN:IRS2 = complex of p-8Y-EPOR:p-12Y-JAK2:LYN:IRS2, EPO
  p-8Y-EPOR:p-12Y-JAK2:LYN:IRS2 = complex of 2 p-12Y-JAK2, 2 LYN, 2 p-8Y-EPOR, 2 IRS2
  p-12Y-JAK2: with O4'-phospho-L-tyrosine at 868, O4'-phospho-L-tyrosine at 966, O4'-phospho-L-tyrosine at 972, O4'-phospho-L-tyrosine at 1008, O4'-phospho-L-tyrosine at 813, O4'-phospho-L-tyrosine at 119, O4'-phospho-L-tyrosine at 221, O4'-phospho-L-tyrosine at 372, O4'-phospho-L-tyrosine at 373, O4'-phospho-L-tyrosine at 570, O4'-phospho-L-tyrosine at 637, O4'-phospho-L-tyrosine at 1007
  p-8Y-EPOR: with O4'-phospho-L-tyrosine at 368, O4'-phospho-L-tyrosine at 426, O4'-phospho-L-tyrosine at 454, O4'-phospho-L-tyrosine at 456, O4'-phospho-L-tyrosine at 468, O4'-phospho-L-tyrosine at 485, O4'-phospho-L-tyrosine at 489, O4'-phospho-L-tyrosine at 504
  PLC gamma1,2 = any of PLCG1, PLCG2
  EPO:p-8Y-EPOR:p-12Y-JAK2:LYN:IRS2:PLCG1,2 = complex of EPO:p-8Y-EPOR:p-12Y-JAK2:LYN:IRS2, PLC gamma1,2
Evidence (PubMed): 8034732, 15644415
Follows, from another pathway: Phospho-JAK2 phosphorylates EPOR (in Signaling by Erythropoietin)
Followed by: step 2

(2) LYN phosphorylates PLCG1,2 in EPO:phospho-EPOR:phospho-JAK2:LYN:IRS2:PLCG1,2
PLCG1 (Phospholipase C gamma1) or PLCG2 bound to the activated EPOR is phosphorylated on tyrosine residues by the kinase LYN (Ren et al. 1994, and inferred from mouse homologs).
EPO:p-8Y-EPOR:p-12Y-JAK2:LYN:IRS2:PLCG1,2 [plasma membrane] + ATP [cytosol] -> ADP [cytosol] + EPO:p-8Y-EPOR:p-12Y-JAK2:LYN:IRS2:p-Y-PLCG1,2 [plasma membrane]
Enzyme or catalyst: EPO:p-8Y-EPOR:p-12Y-JAK2:LYN:IRS2:PLCG1,2 [plasma membrane], protein tyrosine kinase activity (active unit: LYN) (EC 2.7.10.2)
Where:
  EPO:p-8Y-EPOR:p-12Y-JAK2:LYN:IRS2:p-Y-PLCG1,2 = complex of p-Y-PLCG1,2, EPO:p-8Y-EPOR:p-12Y-JAK2:LYN:IRS2
  p-Y-PLCG1,2 = any of p-Y-PLCG1, p-Y-PLCG2
  p-Y-PLCG1: with O4'-phospho-L-tyrosine
  p-Y-PLCG2: with O4'-phospho-L-tyrosine
Evidence (PubMed): 8034732
Followed by: step 3

(3) EPOR-associated PLCG hydrolyzes 1-Phosphatidyl-1D-myo-inositol 4,5-bisphosphate
Phospholipase C gamma (PLCG1 or PLCG2) bound to the phosphorylated cytoplasmic domain of the EPO receptor (EPOR) hydrolyzes 1-phosphatidyl-1D-myo-inositol 4,5-bisphosphate to yield the second messengers diacylglycerol and 1D-myo-inositol 1,4,5-trisphosphate (Ren et al. 1994, and inferred from mouse). Erythropoietin may also activate the hydrolysis of phosphatidylcholine and phosphatidylethanolamine (inferred from mouse homologs),
PIP2 [plasma membrane] + H2O [cytosol] -> DAGs [plasma membrane] + IP3 [cytosol]
Enzyme or catalyst: EPO:p-8Y-EPOR:p-12Y-JAK2:LYN:IRS2:p-Y-PLCG1,2 [plasma membrane], phosphatidylinositol-4,5-bisphosphate phospholipase C activity (active unit: p-Y-PLCG1,2) (EC 3.1.4.11)
Where:
  PIP2 = 1-phosphatidyl-1D-myo-inositol 4,5-bisphosphate(5-)
  DAGs = diglyceride
  IP3 = 1D-myo-inositol 1,4,5-trisphosphate(6-)
Evidence (PubMed): 8034732

Members (7): EPO, EPOR, IRS2, JAK2, LYN, PLCG1, PLCG2